Type: chemical
Organism: Homo sapiens

Targets:
- [this chemical] down-regulates the activity of SLC6A15 by chemical inhibition. PMID 25318072

Regulator: Loratadine
Identifier: CHEBI:6538